A compound

Properties:
  Formula: N2H4
  Exact mass: 32.0374
  Mol weight: 32.05

Reactions:
  this compound + 2 e- + 2 H+ <=> 2 Ammonia (R00153, EC 1.18.6.1)
  Diimine + 2 e- + 2 H+ <=> this compound (R04782, EC 1.18.6.1)
  this compound + 4 Ferricytochrome c <=> Nitrogen + 4 Ferrocytochrome c (R07174, EC 1.7.2.8)
  Isoniazid + H2O <=> Isonicotinic acid + this compound (R08251, EC 3.1.1.1, 3.5.1.-)
  Nitric oxide + Ammonia + 3 Ferrocytochrome c <=> this compound + H2O + 3 Ferricytochrome c (R09799, EC 1.7.2.7)
  Acetyl-CoA + this compound <=> CoA + Acetylhydrazine (R11902, EC 2.3.1.5)
  Acetylhydrazine + H2O <=> this compound + Acetate (R11903, EC 3.5.1.-)

Pathways:
  Nitrogen metabolism (map00910)
  Drug metabolism - other enzymes (map00983)
  Metabolic pathways (map01100)
  Microbial metabolism in diverse environments (map01120)
  Nitrogen cycle (map01310)

Modules:
  Anammox, nitrite + ammonia => nitrogen (M00973)

This compound is Hydrazine.
KEGG compound C05361

Cross-references:
  CAS: 302-01-2
  PubChem: 7738
  ChEBI: 15571
  PDB-CCD: HZN[PDBj]
  J-GLOBAL: J1.516D
